EC 3.4.21.10: acrosin (BRENDA) (part 3 of 4)
Reaction: preferential cleavage: Arg-/-, Lys-/-

IC50 (continued):
- 0.54 mM for N-(5-bromobenzo[d]thiazol-2-yl)-2-(dipentylamino)acetamide (pH and temperature not specified in the publication); Homo sapiens [Chen 2013]
- 0.6248 mM for N-[4-[(4-benzylpiperazin-1-yl)carbonyl]phenyl]-2,3,5,6-tetramethylbenzenesulfonamide (in 55 mM HEPES and 55 mM NaCl at pH 8.0 and 37°C); Homo sapiens [Liu 2011]
- 0.6678 mM for N-[4-[(4-methoxyphenyl)sulfamoyl]phenyl]-2-(naphthalen-1-yloxy)acetamide (in 55 mM HEPES and 55 mM NaCl at pH 8.0 and 37°C); Homo sapiens [Liu 2011]
- 0.7 mM for NSC651015 (23°C); Sus scrofa [Gaboriau 2007]
- 0.7 mM for NSC651016 (23°C); Sus scrofa [Gaboriau 2007]
- 1.03 mM for methyl [6-(phenylsulfamoyl)-1H-benzimidazol-2-yl]carbamate (pH 8.0, 22°C); Homo sapiens [Liu 2012]
- 1.06 mM for N-(2-chlorobenzyl)-2-(3-(2-hydroxyethyl)ureido)-1H-benzo[d]imidazole-5-sulfonamide (pH and temperature not specified in the publication); Homo sapiens [Chen 2013]
- 1.09 mM for N-(5-bromobenzo[d]thiazol-2-yl)-2-(diisopentylamino)acetamide (pH and temperature not specified in the publication); Homo sapiens [Chen 2013]
- 1.25 mM for methyl [6-[benzyl(methyl)sulfamoyl]-1H-benzimidazol-2-yl]carbamate (pH 8.0, 22°C); Homo sapiens [Liu 2012]
- 1.27 mM for methyl [6-[(2,4-dichlorophenyl)sulfamoyl]-1H-benzimidazol-2-yl]carbamate (pH 8.0, 22°C); Homo sapiens [Liu 2012]
- 1.43 mM for N-(3-hydroxypropyl)-5-(4-methoxyphenyl)-1H-pyrazole-3-carboxamide (pH and temperature not specified in the publication); Homo sapiens [Chen 2013]
- 1.55 mM for methyl [6-[(2,4-difluorophenyl)sulfamoyl]-1H-benzimidazol-2-yl]carbamate (pH 8.0, 22°C); Homo sapiens [Liu 2012]
- 1.59 mM for methyl [6-[(3,4-difluorophenyl)sulfamoyl]-1H-benzimidazol-2-yl]carbamate (pH 8.0, 22°C); Homo sapiens [Liu 2012]
- 1.62 mM for N-hexyl-2-(3-(2-hydroxyethyl)ureido)-1H-benzo[d]imidazole-5-sulfonamide (pH and temperature not specified in the publication); Homo sapiens [Chen 2013]
- 1.64 mM for methyl [6-[(4-bromophenyl)sulfamoyl]-1H-benzimidazol-2-yl]carbamate (pH 8.0, 22°C); Homo sapiens [Liu 2012]
- 1.7 mM for 5-(2,4-dichlorophenyl)-1,2-oxazole-3-carbaldehyde (pH 8.0, 22°C); Homo sapiens [Liu 2012]
- 1.77 mM for methyl [6-(butylsulfamoyl)-1H-benzimidazol-2-yl]carbamate (pH 8.0, 22°C); Homo sapiens [Liu 2012]
- 1.8 mM for methyl [6-(hexylsulfamoyl)-1H-benzimidazol-2-yl]carbamate (pH 8.0, 22°C); Homo sapiens [Liu 2012]
- 1.81 mM for methyl [6-[(3-fluorophenyl)sulfamoyl]-1H-benzimidazol-2-yl]carbamate (pH 8.0, 22°C); Homo sapiens [Liu 2012]
- 10.7 mM for methyl (6-[[4-(trifluoromethyl)phenyl]sulfamoyl]-1H-benzimidazol-2-yl)carbamate (pH 8.0, 22°C); Homo sapiens [Liu 2012]
- 11.5 mM for methyl [6-[(3,4-dimethoxyphenyl)sulfamoyl]-1H-benzimidazol-2-yl]carbamate (pH 8.0, 22°C); Homo sapiens [Liu 2012]
- 142.6 mM for N-alpha-tosyl-L-lysyl-chloromethyl-ketone (pH and temperature not specified in the publication); Homo sapiens [Chen 2013]
- 2.4 mM for methyl [6-[(4-fluorophenyl)sulfamoyl]-1H-benzimidazol-2-yl]carbamate (pH 8.0, 22°C); Homo sapiens [Liu 2012]
- 2.45 mM for N-(3,5-dichlorobenzyl)-2-(3-(2-hydroxyethyl)ureido)-1H-benzo[d]imidazole-5-sulfonamide (pH and temperature not specified in the publication); Homo sapiens [Chen 2013]
- 2.78 mM for N-(6-bromobenzo[d]thiazol-2-yl)-2-(dibutylamino)acetamide (pH and temperature not specified in the publication); Homo sapiens [Chen 2013]
- 3.057 mM for N-[4-[(4-benzylpiperazin-1-yl)carbonyl]phenyl]-4-tert-butylbenzenesulfonamide (in 55 mM HEPES and 55 mM NaCl at pH 8.0 and 37°C); Homo sapiens [Liu 2011]
- 3.18 mM for methyl [6-[(4-methylphenyl)sulfamoyl]-1H-benzimidazol-2-yl]carbamate (pH 8.0, 22°C); Homo sapiens [Liu 2012]
- 3.24 mM for ethyl 1-(2,4-dichlorobenzoyl)-1H-indazole-3-carboxylate (pH and temperature not specified in the publication); Homo sapiens [Chen 2013]
- 3.29 mM for methyl [6-[(4-methoxyphenyl)sulfamoyl]-1H-benzimidazol-2-yl]carbamate (pH 8.0, 22°C); Homo sapiens [Liu 2012]
- 3.78 mM for 1-(2,4-dichlorobenzoyl)-N-methyl-1H-indazole-3-carboxamide (pH and temperature not specified in the publication); Homo sapiens [Chen 2013]
- 4.02 mM for methyl [6-[(3,4-dichlorophenyl)sulfamoyl]-1H-benzimidazol-2-yl]carbamate (pH 8.0, 22°C); Homo sapiens [Liu 2012]
- 5.06 mM for methyl [6-[(3-methylphenyl)sulfamoyl]-1H-benzimidazol-2-yl]carbamate (pH 8.0, 22°C); Homo sapiens [Liu 2012]
- 5.08 mM for N-(5-bromobenzo[d]thiazol-2-yl)-2-(4-pentylpiperazin-1-yl)acetamide (pH and temperature not specified in the publication); Homo sapiens [Chen 2013]
- 5.45 mM for 2-(3-(2-hydroxyethyl)ureido)-N-(2-methylbenzyl)-1H-benzo[d]imidazole-5-sulfonamide (pH and temperature not specified in the publication); Homo sapiens [Chen 2013]
- 5.73 mM for N,N-bis(2-hydroxyethyl)-5-(4-methoxyphenyl)-1H-pyrazole-3-carboxamide (pH and temperature not specified in the publication); Homo sapiens [Chen 2013]
- 5.75 mM for methyl [6-[(2-chlorophenyl)sulfamoyl]-1H-benzimidazol-2-yl]carbamate (pH 8.0, 22°C); Homo sapiens [Liu 2012]
- 6.04 mM for 2-(3-(2-hydroxyethyl)ureido)-N-(2-methoxybenzyl)-1H-benzo[d]imidazole-5-sulfonamide (pH and temperature not specified in the publication); Homo sapiens [Chen 2013]
- 6.81 mM for N-(2-hydroxyethyl)-5-(4-methoxyphenyl)-N-methyl-1H-pyrazole-3-carboxamide (pH and temperature not specified in the publication); Homo sapiens [Chen 2013]
- 7.32 mM for 2-{[(2-hydroxyethyl)carbamoyl]amino}-N-[(2-methoxyphenyl)methyl]-1H-benzimidazole-5-sulfonamide (pH and temperature not specified in the publication); Homo sapiens [Chen 2013]
- 7.5 mM for methyl [6-[(3-methoxyphenyl)sulfamoyl]-1H-benzimidazol-2-yl]carbamate (pH 8.0, 22°C); Homo sapiens [Liu 2012]
- 7.52 mM for methyl [6-[(4-chlorophenyl)sulfamoyl]-1H-benzimidazol-2-yl]carbamate (pH 8.0, 22°C); Homo sapiens [Liu 2012]
- 8.42 mM for methyl [6-[(2-methoxyphenyl)sulfamoyl]-1H-benzimidazol-2-yl]carbamate (pH 8.0, 22°C); Homo sapiens [Liu 2012]
- 8.86 mM for methyl [6-[(2,5-dimethylphenyl)sulfamoyl]-1H-benzimidazol-2-yl]carbamate (pH 8.0, 22°C); Homo sapiens [Liu 2012]
- 8.92 mM for N-(2-hydroxypropyl)-5-(4-methoxyphenyl)-1H-pyrazole-3-carboxamide (pH and temperature not specified in the publication); Homo sapiens [Chen 2013]

KM:
- 0.021 mM for toluene-p-sulfonyl-L-arginine methyl ester; Ovis aries [Brown 1975]
- 0.022 mM for aminobenzoyl-Ser-Lys-Gly-Arg-Ser-Leu-Ile-Gly-Lys(dinitrophenyl)-Asp (pH 7.4, 37°C); Sus scrofa [Smith 2000]
- 0.28 mM for Nalpha-benzoyl-L-arginine ethyl ester hydrochloride; Ovis aries [Brown 1975]
- 0.44 mM for Nalpha-benzoyl-L-arginine ethyl ester; Capra hircus [Hardy 1989]
- 0.77 mM for Nalpha-tosyl-L-arginine methyl ester; Capra hircus [Hardy 1989]
- 1.1 mM for Nalpha-benzoyl-L-arginine p-nitroanilide; Capra hircus [Hardy 1989]
- 2.7 mM for Nalpha-benzoyl-L-arginine 2-naphthylamide; Capra hircus [Hardy 1989]

kcat:
- 115-162 s-1 for Nalpha-benzoyl-L-Arg ethyl ester; Ovis aries [Brown 1975]
- 320 s-1 for aminobenzoyl-Ser-Lys-Gly-Arg-Ser-Leu-Ile-Gly-Lys(dinitrophenyl)-Asp (pH 7.4, 37°C); Sus scrofa [Smith 2000]
- 49 s-1 for methyl N2-[(4-methylphenyl)sulfonyl]-L-argininate; Ovis aries [Brown 1975]

Specific activity:
- 12 µmol/min/mg; Sus scrofa [Zelezna 1982]
- 150 µmol/min/mg; Homo sapiens [Elce 1981]
- 37 µmol/min/mg; Sus scrofa [Mueller-Esterl 1980]
- 49.23 µmol/min/mg; Homo sapiens [Anderson 1981]
- 92.9 µmol/min/mg; Bos taurus [Elce 1981]

Function:
- metabolism (acrosin is responsible for the serine protease activity associated with the inner acrosomal membrane); Bos taurus [Ferrer 2012]
- physiological function (acrosin cooperates with matrix metallo-proteinase 2 in sperm penetration of the zona pellucida during fertilization); Bos taurus [Ferrer 2012]
- physiological function (sperm acrosin is responsible for the sperm binding to the egg envelope (perivitelline membrane) during fertilization); Coturnix japonica [Sasanami 2011]
- physiological function (the enzyme is capable of hydrolysing the zona pellucida in bovine oocytes); Bos taurus [Perez Aguirreburualde 2012]

Expression:
- down-regulated (mitochondrial membrane potential dissipation induced by 0.01 mM carbonyl cyanide 3-chlorophenylhydrazone causes significant declines in acrosin activity); Homo sapiens [Zhang 2019]
- up-regulated (there is significantly higher acrosin activity in subjects with moderate or high mitochondrial membrane potential compared to those with low mitochondrial membrane potential); Homo sapiens [Zhang 2019]

Localisation:
- enzyme subcellular localization analysis, overview; Acipenser ruthenus [Psenicka 2009]
- acrosome; Acipenser ruthenus [Psenicka 2009]
- endonuclear canal; Acipenser ruthenus [Psenicka 2009]
- inner acrosomal membrane; Bos taurus [Ferrer 2012]
- membrane; Sus scrofa [Zelezna 1982]
- membrane (bound); Ovis aries [Brown 1978]
- membrane (peripheral); Ovis aries [Brown 1975]

Source tissue:
- epididymis; Mus musculus, Homo sapiens [Suter 1998, Liu 2011]
- implantation fossa; Acipenser ruthenus [Psenicka 2009]
- semen; Sus scrofa, Homo sapiens, Bos taurus, Ovis aries, Capra hircus, Oryctolagus cuniculus, Meleagris gallopavo, Gallus gallus [Zelezna 1982, Elce 1981, Anderson 1981, Brown 1978, Schleuning 1976, Brown 1975, Schleuning 1974, Gilboa 1973, Polakoski 1973a, Hardy 1989, Schiessler 1972, Uhlenbruck 1972, Planchenault 1991, Hermans 1995, Kobayashi 1991, Palencia 1996, Zheng 1994, NagDas 1992, Richardson 1992, Froman 1990, Langlois 2005, Furlong 2005a, Furlong 2005b, Gupta 2005, Veaute 2009a]
- semen; further papers [Zhang 2019, Xu 2018, Pinart 2015]
- semen (compared to control, enzyme activity is significantly lower in patients with unexplained infertility but high sperm mobility and in patients with infertility and low sperm mobility); Homo sapiens [Chaudhury 2005]
- semen (from infertile men); Homo sapiens [Hoshi 1995]
- sperm; Sus scrofa, Ovis aries, Homo sapiens, Canis lupus familiaris [Smith 2000, Hermans 2003, Aquila 2010, Yin 2009, De los Reyes 2009, Qi 2011, Ding 2011]
- sperm (acrosin is a major serine proteinase of mammalian sperm); Sus scrofa [Davidova 2009]
- sperm (the protein is distributed on the surface and in the acrosomal matrix of the sperm head); Coturnix japonica [Sasanami 2011]
- spermatozoon; Sus scrofa, Homo sapiens, Meleagris gallopavo, Bos taurus [Gaboriau 2007, Emokpae 2006, Slowinska 2010, Ferrer 2012, Slowinska 2012a, Perez Aguirreburualde 2012, Slowinska 2012b]
- spermatozoon (initially present in the sperm acrosomal vesicle of mammalian spermatozoa as the zymogen form, proacrosin, converted to the active form during the acrosome reaction, after which most acrosin molecules are released from the acrosomal vesicle, with a portion remaining associated with the sperm); Canis lupus familiaris, Macaca mulatta, Rattus norvegicus, Pan troglodytes, Ovis aries, Echinops telfairi, Amblysomus hottentotus, Procavia capensis, Elephantulus edwardii, Galegeeska rufescens, Macroscelides proboscideus, Loxodonta africana, Dugong dugon, Orycteropus afer, Trichechus manatus, Bradypus tridactylus, Euphractus sexcinctus, Mus musculus, Felis catus, Puma concolor, Tursiops truncatus, Sus scrofa, Lama glama, Tragelaphus angasii, Tadarida brasiliensis, Sorex cinereus, Talpa europaea, Diceros bicornis, Equus caballus, Tapirus pinchaque, Manis sp. DMR-2008, Cynocephalus volans, Bos taurus, Tupaia glis, Ochotona princeps, Sylvilagus floridanus, Otospermophilus beecheyi, Hystrix brachyura, Erethizon dorsatum, Rattus fuscipes, Cavia porcellus, Homo sapiens, Oryctolagus cuniculus [Raterman 2008]
- spermatozoon (ultrastructure of sterlet sperm, sperm cells possess a head with a distinct acrosome, a midpiece and a single flagellum surrounded by the flagellar plasma membrane, overview. The enzyme is localized in acrosome, endonuclear canals and implantation fossa); Acipenser ruthenus [Psenicka 2009]
- testis; Oryctolagus cuniculus, Cavia porcellus, Meleagris gallopavo [Mukerji 1984, Falase 1989, Adekunle 1989, Slowinska 2010]
- testis (acrosin is expressed in the testis, where it is stored in the acrosomal cap of sperm in its inactive form, proacrosin); Sus scrofa [Davidova 2009]

Post-translational modification:
- glycoprotein; Meleagris gallopavo [Slowinska 2012a, Slowinska 2012b]
- glycoprotein (one potential N-glycosylation site is present at Asn-128 and three potential O-glycosylation sites are present at Thr-184, Thr-300 and Thr-312); Meleagris gallopavo [Slowinska 2010]
- proteolytic modification (96% of acrosin of capacitated sperm samples and control is present in the zymogen form); Bos taurus [Rosatti 2004]
- proteolytic modification (acrosin is an acrosomal protease synthesized as an inactive precursor, proacrosin, which is processed via autoproteolysis into active forms alpha- and beta-acrosin, which occurs earlier in frozen/thawed dog spermatozoa than in fresh dog spermatozoa); Canis lupus familiaris [De los Reyes 2009]
- proteolytic modification (the inactive form proacrosin needs to be activated to acrosin autocatalytically during the acrosome reaction); Sus scrofa [Davidova 2009]
- side-chain modification (glycoprotein); Sus scrofa, Ovis aries, Capra hircus [Mueller-Esterl 1981, Brown 1978, Hardy 1989]

Variants:
- bacterial recombinant human proacrosin/acrosin proteins: Rec-40, residues 1-402, Rec-30, N-terminal fragments 1-300, Rec-20, 1-190, and Rec-10, 1-160; Homo sapiens [Veaute 2009a]

Subunits:
- interaction of protein with zona pellucida glycoproteins, highest binding activity toward glycoprotein ZPA; Homo sapiens [Furlong 2005a]
- proenzyme binds to bovine serum albumin-mannose, binding sites are stabilized by noncovalent bonds and disulfide linkages; Homo sapiens [Furlong 2005b]
- x * 25649, calculated from the deduced amino acid sequence; Cynocephalus volans [Raterman 2008]
- x * 26300, calculated from the deduced amino acid sequence; Euphractus sexcinctus [Raterman 2008]
- x * 26746, calculated from the deduced amino acid sequence; Sorex cinereus [Raterman 2008]
- x * 26896, calculated from the deduced amino acid sequence; Manis sp. DMR-2008 [Raterman 2008]
- x * 27000, SDS-PAGE; Gallus gallus [Ho 1975]
- x * 28577, calculated from the deduced amino acid sequence; Tursiops truncatus [Raterman 2008]
- x * 28582, calculated from the deduced amino acid sequence; Orycteropus afer [Raterman 2008]
- x * 28794, calculated from the deduced amino acid sequence; Echinops telfairi [Raterman 2008]
- x * 29689, calculated from the deduced amino acid sequence; Tragelaphus angasii [Raterman 2008]
- x * 30000, SDS-PAGE; Sus scrofa [Polakoski 1973a]
- x * 30000, active enzyme, SDS-PAGE; Meleagris gallopavo [Slowinska 2010]
- x * 30000, isoform acrosin I, SDS-PAGE; Meleagris gallopavo [Slowinska 2012b]
- x * 30066, calculated from the deduced amino acid sequence; Bradypus tridactylus [Raterman 2008]
- x * 30138, calculated from the deduced amino acid sequence; Tadarida brasiliensis [Raterman 2008]
- x * 30202, calculated from the deduced amino acid sequence; Talpa europaea [Raterman 2008]
- x * 30233, calculated from the deduced amino acid sequence; Procavia capensis [Raterman 2008]
- x * 30276, calculated from the deduced amino acid sequence; Lama glama [Raterman 2008]
- x * 30310, calculated from the deduced amino acid sequence; Ochotona princeps [Raterman 2008]
- x * 30357, calculated from the deduced amino acid sequence; Loxodonta africana [Raterman 2008]
- x * 30361, calculated from the deduced amino acid sequence; Erethizon dorsatum [Raterman 2008]
- x * 30413, calculated from the deduced amino acid sequence; Hystrix brachyura [Raterman 2008]
- x * 30452, calculated from the deduced amino acid sequence; Tupaia glis [Raterman 2008]
- x * 30455, calculated from the deduced amino acid sequence; Rattus fuscipes [Raterman 2008]
- x * 30469, calculated from the deduced amino acid sequence; Amblysomus hottentotus [Raterman 2008]
- x * 30515, calculated from the deduced amino acid sequence; Dugong dugon [Raterman 2008]
- x * 30534, calculated from the deduced amino acid sequence; Sylvilagus floridanus [Raterman 2008]
- x * 30556, calculated from the deduced amino acid sequence; Trichechus manatus [Raterman 2008]
- x * 30583, calculated from the deduced amino acid sequence; Felis catus, Puma concolor [Raterman 2008]
- x * 30604, calculated from the deduced amino acid sequence; Otospermophilus beecheyi [Raterman 2008]
- x * 30616, calculated from the deduced amino acid sequence; Elephantulus edwardii [Raterman 2008]
- x * 30628, calculated from the deduced amino acid sequence; Macroscelides proboscideus [Raterman 2008]
- x * 30679, calculated from the deduced amino acid sequence; Equus caballus [Raterman 2008]
- x * 30707, calculated from the deduced amino acid sequence; Diceros bicornis [Raterman 2008]
- x * 30788, calculated from the deduced amino acid sequence; Tapirus pinchaque [Raterman 2008]
- x * 30809, calculated from the deduced amino acid sequence; Galegeeska rufescens [Raterman 2008]
- x * 30869, mass spectrometry; Meleagris gallopavo [Slowinska 2012a]
- x * 30874, mass spectrometry; Meleagris gallopavo [Slowinska 2010]
- x * 34500, SDS-PAGE, beta-acrosin; Sus scrofa [Zelezna 1982]
- x * 35000, mature form, SDS-PAGE; Bos taurus [Ferrer 2012]
- x * 360517, mature protein, calculated from amino acid sequence; Meleagris gallopavo [Slowinska 2010]
- x * 36119, calculated from the deduced amino acid sequence; Ovis aries [Raterman 2008]
- x * 38000, SDS-PAGE; Sus scrofa [Mueller-Esterl 1981, Mueller-Esterl 1980, Schleuning 1974]
- x * 38000, SDS-PAGE, beta-acrosin; Ovis aries [Brown 1978]
- x * 39000, SDS-PAGE; Bos taurus [Elce 1981]
- x * 40000, proacrosin, SDS-PAGE, x * 32000, alpha-acrosin, SDS-PAGE, x * 27000, beta-acrosin, SDS-PAGE; Canis lupus familiaris [De los Reyes 2009]
- x * 41000, SDS-PAGE; Meleagris gallopavo [Slowinska 2012a]
- x * 41000, isoform acrosin II, SDS-PAGE; Meleagris gallopavo [Slowinska 2012b]
- x * 41722, calculated from the deduced amino acid sequence; Bos taurus [Raterman 2008]
- x * 43000, immmature form, SDS-PAGE; Bos taurus [Ferrer 2012]
- x * 43016, calculated from the deduced amino acid sequence; Mus musculus [Raterman 2008]
- x * 45000, SDS-PAGE; Coturnix japonica [Sasanami 2011]
- x * 45773, calculated from the deduced amino acid sequence; Cavia porcellus [Raterman 2008]
- x * 45847, calculated from the deduced amino acid sequence; Homo sapiens [Raterman 2008]
- x * 46422, calculated from the deduced amino acid sequence; Oryctolagus cuniculus [Raterman 2008]
- x * 48000, SDS-PAGE, alpha-acrosin; Sus scrofa [Zelezna 1982]
- x * 48623, calculated from the deduced amino acid sequence; Rattus norvegicus [Raterman 2008]
- x * 49000, SDS-PAGE; Homo sapiens [Elce 1981]
- x * 52000, x * 68000, x * 34000, SDS-PAGE, 3 forms with different molecular weight; Oryctolagus cuniculus [Mukerji 1984]
- x * 52000-54000, SDS-PAGE, doublet; Mus musculus [Suter 1998]
- x * 55000-59000, SDS-PAGE, doublet; Sus scrofa [Suter 1998]
- x * 58000-60000, SDS-PAGE, doublet; Homo sapiens [Suter 1998]
- monomer (1 * 42000, SDS-PAGE); Capra hircus [Hardy 1989]
- monomer (1 * 76000, SDS-PAGE); Homo sapiens [Anderson 1981, Gilboa 1973]

Molecular weight:
- 25649 Da (x * 25649, calculated from the deduced amino acid sequence); Cynocephalus volans [Raterman 2008]
- 26300 Da (x * 26300, calculated from the deduced amino acid sequence); Euphractus sexcinctus [Raterman 2008]
- 26746 Da (x * 26746, calculated from the deduced amino acid sequence); Sorex cinereus [Raterman 2008]
- 26896 Da (x * 26896, calculated from the deduced amino acid sequence); Manis sp. DMR-2008 [Raterman 2008]
- 27000 Da (x * 27000, SDS-PAGE); Gallus gallus [Ho 1975]
- 27000 Da (x * 40000, proacrosin, SDS-PAGE, x * 32000, alpha-acrosin, SDS-PAGE, x * 27000, beta-acrosin, SDS-PAGE); Canis lupus familiaris [De los Reyes 2009]
- 28577 Da (x * 28577, calculated from the deduced amino acid sequence); Tursiops truncatus [Raterman 2008]
- 28582 Da (x * 28582, calculated from the deduced amino acid sequence); Orycteropus afer [Raterman 2008]
- 28794 Da (x * 28794, calculated from the deduced amino acid sequence); Echinops telfairi [Raterman 2008]
- 29689 Da (x * 29689, calculated from the deduced amino acid sequence); Tragelaphus angasii [Raterman 2008]
- 30000 Da (x * 30000, SDS-PAGE); Sus scrofa [Polakoski 1973a]
- 30000 Da (x * 30000, active enzyme, SDS-PAGE); Meleagris gallopavo [Slowinska 2010]
- 30000 Da (x * 30000, isoform acrosin I, SDS-PAGE); Meleagris gallopavo [Slowinska 2012b]
- 30066 Da (x * 30066, calculated from the deduced amino acid sequence); Bradypus tridactylus [Raterman 2008]
- 30138 Da (x * 30138, calculated from the deduced amino acid sequence); Tadarida brasiliensis [Raterman 2008]
- 30202 Da (x * 30202, calculated from the deduced amino acid sequence); Talpa europaea [Raterman 2008]
- 30233 Da (x * 30233, calculated from the deduced amino acid sequence); Procavia capensis [Raterman 2008]
- 30276 Da (x * 30276, calculated from the deduced amino acid sequence); Lama glama [Raterman 2008]
- 30310 Da (x * 30310, calculated from the deduced amino acid sequence); Ochotona princeps [Raterman 2008]
- 30357 Da (x * 30357, calculated from the deduced amino acid sequence); Loxodonta africana [Raterman 2008]
- 30361 Da (x * 30361, calculated from the deduced amino acid sequence); Erethizon dorsatum [Raterman 2008]
- 30413 Da (x * 30413, calculated from the deduced amino acid sequence); Hystrix brachyura [Raterman 2008]
- 30452 Da (x * 30452, calculated from the deduced amino acid sequence); Tupaia glis [Raterman 2008]
- 30455 Da (x * 30455, calculated from the deduced amino acid sequence); Rattus fuscipes [Raterman 2008]
- 30469 Da (x * 30469, calculated from the deduced amino acid sequence); Amblysomus hottentotus [Raterman 2008]
- 30515 Da (x * 30515, calculated from the deduced amino acid sequence); Dugong dugon [Raterman 2008]
- 30534 Da (x * 30534, calculated from the deduced amino acid sequence); Sylvilagus floridanus [Raterman 2008]
- 30556 Da (x * 30556, calculated from the deduced amino acid sequence); Trichechus manatus [Raterman 2008]
- 30583 Da (x * 30583, calculated from the deduced amino acid sequence); Felis catus, Puma concolor [Raterman 2008]
- 30604 Da (x * 30604, calculated from the deduced amino acid sequence); Otospermophilus beecheyi [Raterman 2008]
- 30616 Da (x * 30616, calculated from the deduced amino acid sequence); Elephantulus edwardii [Raterman 2008]
- 30628 Da (x * 30628, calculated from the deduced amino acid sequence); Macroscelides proboscideus [Raterman 2008]
- 30679 Da (x * 30679, calculated from the deduced amino acid sequence); Equus caballus [Raterman 2008]
- 30707 Da (x * 30707, calculated from the deduced amino acid sequence); Diceros bicornis [Raterman 2008]
- 30788 Da (x * 30788, calculated from the deduced amino acid sequence); Tapirus pinchaque [Raterman 2008]
- 30809 Da (x * 30809, calculated from the deduced amino acid sequence); Galegeeska rufescens [Raterman 2008]
- 30869 Da (x * 30869, mass spectrometry); Meleagris gallopavo [Slowinska 2012a]
- 30874 Da (x * 30874, mass spectrometry); Meleagris gallopavo [Slowinska 2010]
- 32000 Da (x * 40000, proacrosin, SDS-PAGE, x * 32000, alpha-acrosin, SDS-PAGE, x * 27000, beta-acrosin, SDS-PAGE); Canis lupus familiaris [De los Reyes 2009]
- 34000 Da (x * 52000, x * 68000, x * 34000, SDS-PAGE, 3 forms with different molecular weight); Oryctolagus cuniculus [Mukerji 1984]
- 34500 Da (x * 34500, SDS-PAGE, beta-acrosin); Sus scrofa [Zelezna 1982]
- 35000 Da (x * 35000, mature form, SDS-PAGE); Bos taurus [Ferrer 2012]
- 360517 Da (x * 360517, mature protein, calculated from amino acid sequence); Meleagris gallopavo [Slowinska 2010]
- 36119 Da (x * 36119, calculated from the deduced amino acid sequence); Ovis aries [Raterman 2008]
- 38000 Da (x * 38000, SDS-PAGE); Sus scrofa [Mueller-Esterl 1981, Mueller-Esterl 1980, Schleuning 1974]
- 38000 Da (x * 38000, SDS-PAGE, beta-acrosin); Ovis aries [Brown 1978]
- 39000 Da (x * 39000, SDS-PAGE); Bos taurus [Elce 1981]
- 40000 Da (gel filtration); Capra hircus [Hardy 1989]
- 40000 Da (x * 40000, proacrosin, SDS-PAGE, x * 32000, alpha-acrosin, SDS-PAGE, x * 27000, beta-acrosin, SDS-PAGE); Canis lupus familiaris [De los Reyes 2009]
- 41000 Da (x * 41000, SDS-PAGE); Meleagris gallopavo [Slowinska 2012a]
- 41000 Da (x * 41000, isoform acrosin II, SDS-PAGE); Meleagris gallopavo [Slowinska 2012b]
- 41722 Da (x * 41722, calculated from the deduced amino acid sequence); Bos taurus [Raterman 2008]
- 42000 Da (1 * 42000, SDS-PAGE); Capra hircus [Hardy 1989]
- 43000 Da (x * 43000, immmature form, SDS-PAGE); Bos taurus [Ferrer 2012]
- 43016 Da (x * 43016, calculated from the deduced amino acid sequence); Mus musculus [Raterman 2008]
- 45000 Da (x * 45000, SDS-PAGE); Coturnix japonica [Sasanami 2011]
- 45773 Da (x * 45773, calculated from the deduced amino acid sequence); Cavia porcellus [Raterman 2008]
- 45847 Da (x * 45847, calculated from the deduced amino acid sequence); Homo sapiens [Raterman 2008]
- 46422 Da (x * 46422, calculated from the deduced amino acid sequence); Oryctolagus cuniculus [Raterman 2008]
- 48000 Da (x * 48000, SDS-PAGE, alpha-acrosin); Sus scrofa [Zelezna 1982]
- 48623 Da (x * 48623, calculated from the deduced amino acid sequence); Rattus norvegicus [Raterman 2008]
- 49000 Da (x * 49000, SDS-PAGE); Homo sapiens [Elce 1981]
- 52000 Da (x * 52000, x * 68000, x * 34000, SDS-PAGE, 3 forms with different molecular weight); Oryctolagus cuniculus [Mukerji 1984]
- 68000 Da (x * 52000, x * 68000, x * 34000, SDS-PAGE, 3 forms with different molecular weight); Oryctolagus cuniculus [Mukerji 1984]
- 76000 Da (gel filtration); Homo sapiens [Anderson 1981, Gilboa 1973]

References:
[Mueller-Esterl 1981] Mueller-Esterl, W.; Fritz, H. Sperm acrosin (1981), Methods Enzymol., 80, 621-632.
[Mukerji 1984] Mukerji, S.K. Studies on the rabbit proacrosin-acrosin system (1984), Arch. Biochem. Biophys., 230, 412-423.
[Zelezna 1982] Zelezna, B.; Cechova, D. Boar acrosin. Isolation of two active forms from boar ejaculated sperm (1982), Hoppe-Seyler's Z. Physiol. Chem., 363, 757-766.
[Elce 1981] Elce, J.S.; McIntyre, E.J. Purification of bovine and human acrosin (1981), Can. J. Biochem., 60, 8-14.
[Anderson 1981] Anderson, R.A.; Beyler, S.A.; Mack, S.R.; Zaneveld, L.J.D. Characterization of a high-molecular-weight form of human acrosin. Comparison with human pancreatic trypsin (1981), Biochem. J., 199, 307-316.
[Mueller-Esterl 1980] Mueller-Esterl, W.; Kupfer, S.; Fritz, H. Purification and properties of boar acrosin (1980), Hoppe-Seyler's Z. Physiol. Chem., 361, 1811-1821.
[Brown 1978] Brown, C.R.; Hartree, E.F. Studies on ram acrosin. Activation of proacrosin accompanying the isolation of acrosin from spermatozoa, and purification of the enzyme by affinity chromatography (1978), Biochem. J., 175, 227-238.
[Schleuning 1976] Schleuning, W.D.; Fritz, H. Sperm acrosin (1976), Methods Enzymol., 45, 330-342.
[Brown 1975] Brown, C.R.; Andani, Z.; Hartree, E.F. Studies on ram acrosin. Isolation from spermatozoa, activation by cations and organic solvents, and influence of cations on its reaction with inhibitors (1975), Biochem. J., 149, 133-146.
[Schleuning 1974] Schleuning, W.D.; Fritz, H. Some characteristics of highly purified boar sperm acrosin (1974), Hoppe-Seyler's Z. Physiol. Chem., 355, 125-130.
[Gilboa 1973] Gilboa, E.; Elkana, Y.; Rigbi, M. Purification and properties of human acrosin (1973), Eur. J. Biochem., 39, 85-92.
[Polakoski 1973a] Polakoski, K.L.; McRorie, R.A.; Williams, W.L. Boar acrosin. I. Purification and preliminary characterization of a proteinase from boar sperm acrosomes (1973), J. Biol. Chem., 248, 8178-8182.
[Hardy 1989] Hardy, D.M.; Schoots, A.F.M.; Hedrick, J.L. Caprine acrosin. Purification, characterization and proteolysis of the porcine zona pellucida (1989), Biochem. J., 257, 447-453.
[Schiessler 1972] Schiessler, H.; Fritz, H.; Arnold, M.; Fink, E.; Tschesche, H. Properties of the trypsin-like (acrosin) from boar spermatozoa (1972), Hoppe-Seyler's Z. Physiol. Chem., 353, 1638-1645.
[Ho 1975] Ho, J.J.L.; Meizel, S. Multiple molecular forms of avian acrosin: differences in their kinetic properties (1975), FEBS Lett., 56, 115-119.
[Uhlenbruck 1972] Uhlenbruck, G.; Sprenger, I.; Schumacher, G.F.B.; Zaneveld, L.J.D. Additional properties of acrosin, a proteolytic enzyme from rabbit sperm acrosomes (1972), Naturwissenschaften, 59, 124-125.
[Planchenault 1991] Planchenault, T.; Cechova, D.; Keil-Dlouha, V. Matrix degrading properties of sperm serine proteinase, acrosin (1991), FEBS Lett., 294, 279-281.
[Hermans 1995] Hermans, J.M.; Monard, D.; Jones, R.; Stone, S.R. Inhibition of acrosin by serpins. A suicide substrate mechanism (1995), Biochemistry, 34, 3678-3685.
[Falase 1989] Falase, E.A.O.; Adekunle, A.O.; Neblett, H.; Teuscher, C. Guinea pig testicular proacrosin-acrosin system: preliminary immunological characterization (1989), J. Reprod. Immunol., 15, 241-256.
[Kobayashi 1991] Kobayashi, T.; Matsuda, Y.; Oshio, S.; Kaneko, S.; Nozawa, S; Mhori, H.; Akihama, S.; Fujimoto, Y. Human acrosin: purification and some properties (1991), Arch. Androl., 27, 9-16.
[Adekunle 1989] Adekunle, A.O.; Storey, B.T.; Teuscher, C. Guinea pig testicular proacrosin-acrosin system: further characterization of the active enzyme (1989), Biol. Reprod., 40, 127-134.
[Palencia 1996] Palencia, D.D.; Garner, D.L.; Hudig, D.; Holcombe, D.W.; Burner, C.A.; Redelman, D.; Fernandez, G.C.J.; Abuelyaman, A.S.; Kam, C.M.; Powers, J.C. Determination of activable proacrosin/acrosin in bovine sperm using an irreversible isocoumarin serine protease inhibitor (1996), Biol. Reprod., 55, 536-542.
[Hoshi 1995] Hoshi, K.; Sugano, T.; Yoshimatsu, N.; Yanagida, K. Correlation of semen characteristics with acrosin, hyaluronidase, tubulin, dynein, and actin of spermatozoa (1995), Arch. Androl., 35, 165-172.
[Suter 1998] Suter, L.; Habenicht, U.F. Characterization of mouse epididymal acrosin: comparative studies with acrosin from boar and human ejaculated spermatozoa (1998), Int. J. Androl., 21, 95-104.
[Zheng 1994] Zheng, X.L.; Geiger, M.; Ecke, S.; Resch, I.; Eberspaechler, U.; Donner, P.; Schleuning, W.D.; Binder, B.R. Serine protease inhibitors (serpins) in human seminal plasma: concentrations and inhibition of acrosin (1994), Fibrinolysis, 8, 364-371.
[NagDas 1992] NagDas, S.K. Bovine epididymal sperm proacrosin-acrosin system: quantification and partial characterization (1992), Andrologia, 24, 171-178.
[Richardson 1992] Richardson, M.E.; Korn, N.; Bodine, A.B.; Thurston, R.J. Research note: kinetic and inhibition studies with turkey acrosin (1992), Poult. Sci., 71, 1789-1793.
[Froman 1990] Froman, D.P. Chicken acrosin: extraction and purification (1990), Poult. Sci., 69, 812-817.
[Smith 2000] Smith, R.; Jenkins, A.; Lourbakos, A.; Thompson, P.; Ramakrishnan, V.; Tomlinson, J.; Deshpande, U.; Johnson, D.A.; Jones, R.; Mackie, E.J.; Pike, R.N. Evidence for the activation of PAR-2 by the sperm protease, acrosin: expression of the receptor on oocytes (2000), FEBS Lett., 484, 285-290.
[Hermans 2003] Hermans, J.M.; Haines, D.S.; James, P.S.; Jones, R. Kinetics of inhibition of sperm beta-acrosin activity by suramin (2003), FEBS Lett., 544, 119-122.
[Rosatti 2004] Rosatti, M.I.; Beconi, M.T.; Cordoba, M. Proacrosin-acrosin activity in capacitated and acrosome reacted sperm from cryopreserved bovine semen (2004), Biocell, 28, 311-316.
[Langlois 2005] Langlois, M.R.; Oorlynck, L.; Vandekerckhove, F.; Criel, A.; Bernard, D.; Blaton, V. Discrepancy between sperm acrosin activity and sperm morphology: significance for fertilization in vitro (2005), Clin. Chim. Acta, 351, 121-129.
[Chaudhury 2005] Chaudhury, K.; Das, T.; Chakravarty, B.; Bhattacharyya, A.K. Acrosin activity as a potential marker for sperm membrane characteristics in unexplained male infertility (2005), Fertil. Steril., 83, 104-109.
[Furlong 2005a] Furlong, L.I.; Harris, J.D.; Vazquez-Levin, M.H. Binding of recombinant human proacrosin/acrosin to zona pellucida (ZP) glycoproteins. I. Studies with recombinant human ZPA, ZPB, and ZPC (2005), Fertil. Steril., 83, 1780-1790.
[Furlong 2005b] Furlong, L.I.; Veaute, C.; Vazquez-Levin, M.H. Binding of recombinant human proacrosin/acrosin to zona pellucida glycoproteins. II. Participation of mannose residues in the interaction (2005), Fertil. Steril., 83, 1791-1796.
[Gupta 2005] Gupta, G.; Jain, R.K.; Maikhuri, J.P.; Shukla, P.K.; Kumar, M.; Roy, A.K.; Patra, A.; Singh, V.; Batra, S. Discovery of substituted isoxazolecarbaldehydes as potent spermicides, acrosin inhibitors and mild anti-fungal agents (2005), Hum. Reprod., 20, 2301-2308.
[Gaboriau 2007] Gaboriau, D.; Howes, E.A.; Clark, J.; Jones, R. Binding of sperm proacrosin/beta-acrosin to zona pellucida glycoproteins is sulfate and stereodependent. Synthesis of a novel fertilization inhibitor (2007), Dev. Biol., 306, 646-657.
[Emokpae 2006] Emokpae, M.A.; Uadia, P.O. Acrosin activity in spermatozoa of infertile Nigerian males (2006), Indian J. Clin. Biochem., 21, 199-201.
[Raterman 2008] Raterman, D.; Springer, M.S. The molecular evolution of acrosin in placental mammals (2008), Mol. Reprod. Dev., 75, 1196-1207.
[Veaute 2009a] Veaute, C.; Furlong, L.I.; Bronson, R.; Harris, J.D.; Vazquez-Levin, M.H. Acrosin antibodies and infertility. I. Detection of antibodies towards proacrosin/acrosin in women consulting for infertility and evaluation of their effects upon the sperm protease activities (2009), Fertil. Steril., 91, 1245-1255.
[Aquila 2010] Aquila, S.; Guido, C.; Santoro, A.; Perrotta, I.; Laezza, C.; Bifulco, M.; Sebastiano, A. Human sperm anatomy: ultrastructural localization of the cannabinoid1 receptor and a potential role of anandamide in sperm survival and acrosome reaction (2010), Anat. Rec. (Hoboken), 293, 298-309.
[Psenicka 2009] Psenicka, M.; Vancova, M.; Koubek, P.; Tesitel, J.; Linhart, O. Fine structure and morphology of sterlet (Acipenser ruthenus L. 1758) spermatozoa and acrosin localization (2009), Anim. Reprod. Sci., 111, 3-16.
[Davidova 2009] Davidova, N.; Jonakova, V.; Manaskova-Postlerova, P. Expression and localization of acrosin inhibitor in boar reproductive tract (2009), Cell Tissue Res., 338, 303-311.
[Yin 2009] Yin, L.; Hang, T.; Zhang, Z. Determination of 4-carbomethoxyphenyl 4-guanidinobenzoate mesylate by HPLC and identification of its related substances by LC-MS-MS (2009), J. Chromatogr. Sci., 47, 872-876.
[De los Reyes 2009] De los Reyes, M.; Medina, G.; Palomino, J. Western blot analysis of proacrosin/acrosin in frozen dog sperm during in vitro capacitation (2009), Reprod. Domest. Anim., 44 Suppl 2, 350-353.
[Qi 2011] Qi, J.; Zhu, J.; Liu, X.; Ding, L.; Zheng, C.; Han, G.; Lv, J.; Zhou, Y. Synthesis and acrosin inhibitory activities of substituted ethyl 5-(4-aminophenyl)-1H-pyrazole-3-carboxylate derivatives (2011), Bioorg. Med. Chem. Lett., 21, 5822-5825.
[Ding 2011] Ding, L.; Zhu, J.; Zheng, C.; Sheng, C.; Qi, J.; Liu, X.; Han, G.; Zhao, J.; Lv, J.; Zhou, Y. Synthesis and acrosin inhibitory activity of substituted 4-amino-N-(diaminomethylene) benzenesulfonamide derivatives (2011), Bioorg. Med. Chem. Lett., 21, 6674-6677.
[Slowinska 2010] Slowinska, M.; Olczak, M.; Liszewska, E.; Watorek, W.; Ciereszko, A. Isolation, characterization and cDNA sequencing of acrosin from turkey spermatozoa (2010), Comp. Biochem. Physiol. B, 157, 127-136.
[Liu 2011] Liu, X.; Dong, G.; Zhang, J.; Qi, J.; Zheng, C.; Zhou, Y.; Zhu, J.; Sheng, C.; Lue, J. Discovery of novel human acrosin inhibitors by virtual screening (2011), J. Comput. Aided Mol. Des., 25, 977-985.
[Sasanami 2011] Sasanami, T.; Yoshizaki, N.; Dohra, H.; Kubo, H. Sperm acrosin is responsible for the sperm binding to the egg envelope during fertilization in Japanese quail (Coturnix japonica) (2011), Reproduction, 142, 267-276.
[Liu 2012] Liu, X.; Chen, Q.; Zhu, J.; Fan, Y.; Ding, L.; Zhao, J.; Han, G.; Tian, W.; Qi, J.; Zhou, Y.; Lv, J. Synthesis and acrosin inhibitory activity of methyl 5-substituted-1H-benzo[d]imidazol-2-yl carbamate derivatives (2012), Bioorg. Med. Chem. Lett., 22, 3554-3559.
[Ferrer 2012] Ferrer, M.; Rodriguez, H.; Zara, L.; Yu, Y.; Xu, W.; Oko, R. MMP2 and acrosin are major proteinases associated with the inner acrosomal membrane and may cooperate in sperm penetration of the zona pellucida during fertilization (2012), Cell Tissue Res., 349, 881-895.
[Chen 2013] Chen, Q.; Tian, W.; Han, G.; Qi, J.; Zheng, C.; Zhou, Y.; Ding, L.; Zhao, J.; Zhu, J.; Lv, J.; Sheng, C. Design and synthesis of novel benzoheterocyclic derivatives as human acrosin inhibitors by scaffold hopping (2013), Eur. J. Med. Chem., 59, 176-182.
[Slowinska 2012a] Slowinska, M.; Ciereszko, A. Identification of the second form of acrosin in Turkey spermatozoa (2012), Reprod. Domest. Anim., 47, 849-855.
[Perez Aguirreburualde 2012] Perez Aguirreburualde, M.S.; Fernandez, S.; Cordoba, M. Acrosin activity regulation by protein kinase C and tyrosine kinase in bovine sperm acrosome exocytosis induced by lysophosphatidylcholine (2012), Reprod. Domest. Anim., 47, 915-920.
[Slowinska 2012b] Slowinska, M.; Liszewska, E.; Dietrich, G.J.; Ciereszko, A. Characterization of proacrosin/acrosin system after liquid storage and cryopreservation of turkey semen (Meleagris gallopavo) (2012), Theriogenology, 78, 1065-1077.
[Zhang 2019] Zhang, G.; Yang, W.; Zou, P.; Jiang, F.; Zeng, Y.; Chen, Q.; Sun, L.; Yang, H.; Zhou, N.; Wang, X.; Liu, J.; Cao, J.; Zhou, Z.; Ao, L. Mitochondrial functionality modifies human sperm acrosin activity, acrosome reaction capability and chromatin integrity (2019), Hum. Reprod., 34, 3-11 .
[Xu 2018] Xu, F.; Zhu, H.; Zhu, W.; Fan, L. Human sperm acrosomal status, acrosomal responsiveness, and acrosin are predictive of the outcomes of in vitro fertilization A prospective cohort study (2018), Reprod. Biol., 18, 344-354 .
[Pinart 2015] Pinart, E.; Yeste, M.; Bonet, S. Acrosin activity is a good predictor of boar sperm freezability (2015), Theriogenology, 83, 1525-1533 .